Organism: Homo sapiens

Receptors in cell-cell communication lists:
MERTK (Tyrosine-protein kinase Mer): listed by CellChatDB v2, ConnectomeDB2025; TULP signalling; secreted signaling; inferred from the human pair; PMID 20978475, 20978472

Ligand: TUB
Protein name: Tubby protein homolog